MNXR165693: reaction in the MetaNetX namespace

Reaction: N(6)-(D-erythrulosyl)-L-lysyl-[protein] + phosphate = N(6)-(4-O-phospho-D-erythrulosyl)-L-lysyl-[protein] + H2O
Not balanced or not checked.
Compounds:
- N(6)-(D-erythrulosyl)-L-lysyl-[protein] (MNXM1091159; rheaG:15794)
- phosphate (MNXM9; chebi:43474), HO4P, charge -2, SMILES [H]OP(=O)([O-])[O-]
- N(6)-(4-O-phospho-D-erythrulosyl)-L-lysyl-[protein] (MNXM1091162; rheaG:15798)
- H2O (WATER; mnx:WATER), H2O, charge 0, SMILES [H]O[H]

The same reaction in each source database:
- Rhea 14933: N(6)-(4-O-phospho-D-erythrulosyl)-L-lysyl-[protein] + H2O = N(6)-(D-erythrulosyl)-L-lysyl-[protein] + phosphate
